Target: CCN4
Organism: Homo sapiens
Identifier: O95388
Protein name: CCN family member 4

Regulation collected from pathway and interaction resources:
- Signalling regulators without a cited paper, each activates CCN4: TNF [Wang]
- CTNNB1 (Catenin beta-1) induces transcription of CCN4 [SIGNOR, TFactS; PMID 10716946, 12154096]
- AR (Androgen receptor) regulates transcription of CCN4 [HTRIdb; PMID 20610535]
- FOXP3 (Forkhead box protein P3) regulates transcription of CCN4 [HTRIdb; PMID 20554955]
- TBX2 (T-box transcription factor TBX2) represses transcription of CCN4 [GOA; PMID 33795231]

Intercellular roles and location: ecm, extracellular, intracellular, ligand, secreted